Text mining of the figure suggests these Homo sapiens genes: RPE, SYK, SRC, TGFB1

Caption: Schematic diagram of intracellular signaling mechanisms that induce epithelial mesenchymal transition during CSE-induced aberrant EGFR activation in human RPE cells. CSE induces the expression of EGFR and increases the activity of FAK, Syk, and Src in RPE cells. These signaling molecules promote the production of TGF-β1 and VEGF and induce expression of EMT markers. CSE, cigarette smoke extract; EGFR, epidermal growth factor receptor; RPE cell, retinal pigment epithelial cell; FAK, focal adhesion kinase; siRNA, small interfering RNA; Syk, spleen associated tyrosine kinase; Src, Src proto-oncogene non-receptor tyrosine kinase; VEGF, vascular endothelial growth factor; TGF-β1, transforming growth factor-β.
Paper: Cigarette smoke-induced EGFR activation promotes epithelial mesenchymal migration of human retinal pigment epithelial cells through regulation of the FAK-mediated Syk/Src pathway. Ga Bin Park, et al. Mol Med Rep. 2018 Mar;17(3):3563-3574. PMC5802154, Figure 8
Pathway figure: Intracellular signaling mechanisms that induce epithelial mesenchymal transition during CSE-induced aberrant EGFR activation in human RPE cells
